Glycogen biosynthesis in Cereibacter sphaeroides (strain ATCC 17023 / DSM 158 / JCM 6121 / CCUG 31486 / LMG 2827 / NBRC 12203 / NCIMB 8253 / ATH 2.4.1.) (Rhodobacter sphaeroides)

Class: Glycan biosynthesis

Member: Glycogen synthase, gene glgA (RHOS4_14780), UniProt Q9RNH6, EC 2.4.1.21
  [(1->4)-alpha-D-glucosyl](n) + ADP-alpha-D-glucose = [(1->4)-alpha-D-glucosyl](n+1) + ADP + H(+) [RHEA:18189]
  Evidence for the pathway: by sequence model
Member: 1,4-alpha-glucan branching enzyme GlgB, gene glgB (RHOS4_10400), UniProt Q3J3M6, EC 2.4.1.18
  Transfers a segment of a (1->4)-alpha-D-glucan chain to a primary hydroxy group in a similar glucan chain.
  Function: Catalyzes the formation of the alpha-1,6-glucosidic linkages in glycogen by scission of a 1,4-alpha-linked oligosaccharide from growing alpha-1,4-glucan chains and the subsequent attachment of the oligosaccharide to the alpha-1,6 position.
  Evidence for the pathway: by sequence model
Member: Glucose-1-phosphate adenylyltransferase, gene glgC (RHOS4_14790), UniProt Q9RNH7, EC 2.7.7.27
  alpha-D-glucose 1-phosphate + ATP + H(+) = ADP-alpha-D-glucose + diphosphate [RHEA:12120]
  Function: Involved in the biosynthesis of ADP-glucose, a building block required for the elongation reactions to produce glycogen. Catalyzes the reaction between ATP and alpha-D-glucose 1-phosphate (G1P) to produce pyrophosphate and ADP-Glc.
  Evidence for the pathway: by sequence model
